MRPL39 (mitochondrial ribosomal protein L39)
Signalling relations curated in SPIKE. Organism: Homo sapiens.

Upstream: MYC activates (+) MRPL39 by transcription regulation. MYC putative target genes [Zeller 2006, PMID 17093053]